Regulon: SCO4158 regulon
Species: Streptomyces scabiei 87.22
Database: RegPrecise 3
Biological process: Nucleoside utilization
Regulator family: LacI
Regulator locus tag: SCAB_49551
Regulog: SCO4158 - Streptomycetaceae
Regulator type: Transcription factor
Regulation mode: repressor
Size: 5 genes in 3 operons
Method: comparative genomics reconstruction; positions are relative to the first gene's start codon

Regulated operons:
- deoC-aldH1-aldH2. Site: CTGCTACGCGCGTAGATA at -28 (score 6.5). Genes: deoC (SCAB_34741): Deoxyribose-phosphate aldolase (EC 4.1.2.4); aldH1 (SCAB_34751): Aldehyde dehydrogenase (EC 1.2.1.3); aldH2 (SCAB_34761): Aldehyde dehydrogenase (EC 1.2.1.3).
- pnp. Site: CATCTACGCGCGTAGGCC at -39 (score 6.4). Genes: pnp (SCAB_34681): Purine nucleoside phosphorylase (EC 2.4.2.1).
- guaT. Site: GGTCTACGCGCGGAGATG at -124 (score 4.8). Genes: guaT (SCAB_50961): Guanine-hypoxanthine permease.
